Organism: Pyrobaculum arsenaticum (strain DSM 13514 / JCM 11321 / PZ6)

Sub-pathway: dUMP from dCTP (dUTP route)
Step 1 of 2: dCTP deaminase, gene dcd (Pars_2075), UniProt A4WMK4, EC 3.5.4.13
  dCTP + H2O + H(+) = dUTP + NH4(+) [RHEA:22680]
  Function: Catalyzes the deamination of dCTP to dUTP.
  Evidence for the pathway: by sequence model

Pathway: dUMP biosynthesis (pyrimidine metabolism) in Pyrobaculum arsenaticum (strain DSM 13514 / JCM 11321 / PZ6).
